Increase, Liver steatosis leads to Increase, Cell injury/death
Key event relationship 3218, AOP-Wiki
Upstream event: Increase, Liver steatosis
Downstream event: Increase, Cell injury/death

Part of:
- AhR activation leading to liver fibrosis (AOP 494)

Description:
Liver steatosis involves the abnormal accumulation of lipids within hepatocytes, which, when excessive, induces cellular stress through mechanisms such as oxidative stress, mitochondrial dysfunction, and endoplasmic reticulum stress. These disruptions compromise cell integrity and function, leading to cell death through apoptosis or necrosis. Indeed, empirical evidence supports this relationship (see below also) across various models, including in vitro studies where lipid accumulation triggers reactive oxygen species (ROS) production and cell death, as well as in vivo models of diet-induced steatosis that demonstrate progressive liver damage. Clinically, in patients with non-alcoholic fatty liver disease (NAFLD), a transition from simple steatosis to non-alcoholic steatohepatitis (NASH) involves hepatocyte injury and death, evidenced by histopathological changes and increased biomarkers of liver damage (PMID: 34848246).
The quantitative link between lipid accumulation and cell injury/death shows a dose-dependent relationship, although modulating factors such as the type of lipids, genetic predispositions, and environmental influences can affect the severity and onset of cell damage. Understanding this KER is essential for identifying interventions aimed at mitigating the progression of liver steatosis to irreversible liver injury.

Biological plausibility:
- Liver steatosis, characterized by excessive accumulation of lipids in hepatocytes, predisposes cells to injury and death due to lipotoxicity. Excessive lipid accumulation leads to oxidative stress, mitochondrial dysfunction, and endoplasmic reticulum stress. These cellular disturbances compromise membrane integrity, impair energy homeostasis, and activate apoptotic and necrotic pathways, resulting in cell injury and death. Chronic steatosis amplifies inflammatory signaling, creating a self-perpetuating cycle of liver damage (PMID: 37400694).

Empirical evidence:
- In vitro studies: Hepatocytes exposed to elevated free fatty acid levels (e.g., palmitate) exhibit lipid accumulation followed by markers of oxidative stress (e.g., ROS production) and cell death (apoptosis or necrosis).
- Animal models: Rodents fed a high-fat diet show progression from liver steatosis to hepatocyte injury, evidenced by elevated serum alanine aminotransferase (ALT) levels and histological detection of necrotic foci.
- Clinical observations: In patients with non-alcoholic fatty liver disease (NAFLD), progression from simple steatosis to non-alcoholic steatohepatitis (NASH) involves significant hepatocyte ballooning (a marker of injury) and cell death

Uncertainties and inconsistencies:
- Heterogeneity of lipid species: Not all lipid accumulations are equally toxic. For example, triglycerides may serve as inert storage, whereas free fatty acids and ceramides are directly cytotoxic. Same remark regarding the type of fatty acids (saturated ones vs omega3)
- Species differences: Rodents and humans may exhibit differences in susceptibility to lipid-induced liver damage.
- Temporal dynamics: The time lag between lipid accumulation and detectable cell injury varies across models, complicating predictions.

Known modulating factors:
Modulating Factor (MF) | MF Specification | Effect(s) on the KER | Reference(s)
Genetic factors | Variants in genes such as PNPLA3 influence susceptibility to lipid-induced hepatocyte injury. | |
Dietary factors | Antioxidants or omega-3 fatty acids may mitigate the progression from steatosis to cell death. | |
Comorbidities | Insulin resistance and chronic inflammation exacerbate steatosis-related cell injury. | |

Quantitative understanding:
The relationship between liver steatosis and cell injury/death exhibits a dose-dependent response. Higher levels of lipid accumulation correlate with increased markers of hepatocyte damage, such as ALT, AST, and lactate dehydrogenase (LDH) release. Thresholds for lipid overload beyond which cellular injury becomes inevitable have been proposed in experimental studies but remain context-dependent, influenced by factors like lipid species and duration of exposure.

Taxonomic applicability:
- Human : PMID: 32044315
- Rat: PMID: 26674288
- Mouse : PMID: 36690638
Understanding this KER is critical for the development of interventions targeting early lipid accumulation to prevent downstream liver damage. It also aids in the establishment of biomarkers predictive of NAFLD/NASH progression.

References:
Schwabe RF, Tabas I, Pajvani UB. Mechanisms of Fibrosis Development in Nonalcoholic Steatohepatitis. Gastroenterology. 2020 May;158(7):1913-1928. doi: 10.1053/j.gastro.2019.11.311. Epub 2020 Feb 8. PMID: 32044315; PMCID: PMC7682538.
Moravcová A, Červinková Z, Kučera O, Mezera V, Rychtrmoc D, Lotková H. The effect of oleic and palmitic acid on induction of steatosis and cytotoxicity on rat hepatocytes in primary culture. Physiol Res. 2015;64(Suppl 5):S627-36. doi: 10.33549/physiolres.933224. Epub 2015 Dec 15. PMID: 26674288.
Inaba Y, Hashiuchi E, Watanabe H, Kimura K, Oshima Y, Tsuchiya K, Murai S, Takahashi C, Matsumoto M, Kitajima S, Yamamoto Y, Honda M, Asahara SI, Ravnskjaer K, Horike SI, Kaneko S, Kasuga M, Nakano H, Harada K, Inoue H. The transcription factor ATF3 switches cell death from apoptosis to necroptosis in hepatic steatosis in male mice. Nat Commun. 2023 Jan 23;14(1):167. doi: 10.1038/s41467-023-35804-w. PMID: 36690638; PMCID: PMC9871012.
Eti NA, Flor S, Iqbal K, Scott RL, Klenov VE, Gibson-Corley KN, Soares MJ, Ludewig G, Robertson LW. PCB126 induced toxic actions on liver energy metabolism is mediated by AhR in rats. Toxicology. 2022 Jan 30;466:153054. doi: 10.1016/j.tox.2021.153054. Epub 2021 Nov 27. PMID: 34848246; PMCID: PMC8748418.
Hammerich L, Tacke F. Hepatic inflammatory responses in liver fibrosis. Nat Rev Gastroenterol Hepatol. 2023 Oct;20(10):633-646. doi: 10.1038/s41575-023-00807-x. Epub 2023 Jul 3. PMID: 37400694.